Organism: Escherichia coli O45:K1 (strain S88 / ExPEC)

Sub-pathway: spermidine from putrescine
Step 1 of 1: Polyamine aminopropyltransferase, gene speE (ECS88_0130), UniProt B7MBA4, EC 2.5.1.16
  S-adenosyl 3-(methylsulfanyl)propylamine + putrescine = S-methyl-5'-thioadenosine + spermidine + H(+) [RHEA:12721]
  Location: Cytoplasm
  Function: Catalyzes the irreversible transfer of a propylamine group from the amino donor S-adenosylmethioninamine (decarboxy-AdoMet) to putrescine (1,4-diaminobutane) to yield spermidine.
  Evidence for the pathway: by sequence model

Pathway: spermidine biosynthesis (amine and polyamine biosynthesis) in Escherichia coli O45:K1 (strain S88 / ExPEC).
